7,12-dihydroxy-3-oxocholanic acid
Mus musculus, Comparative Toxicogenomics Database, MeSH C017234

Effects on cell and tissue processes:
- [Methamphetamine results in decreased regulation of bile acid metabolic process] which results in decreased abundance of 7,12-dihydroxy-3-oxocholanic acid, in Cecum (PMID 35688268)
- [obeticholic acid results in decreased regulation of bile acid metabolic process] which results in decreased abundance of 7,12-dihydroxy-3-oxocholanic acid, in Cecum (PMID 35688268)
